DKK1 (dickkopf homolog 1 (Xenopus laevis))
Signalling relations curated in SPIKE. Organism: Homo sapiens.

Member of: DKKs (family)
Upstream: PAX6 activates (+) DKK1 by transcription regulation. In the lens placode [Machon 2010, PMID 20027618]
Upstream: TP53 activates (+) DKK1 by transcription regulation. Automated transfer [Riley 2008, PMID 18431400]
Downstream: DKK1 inhibits (-) LRP5/6 by physical interaction [Zorn 2001, PMID 11516963]
Downstream: DKK1 inhibits (-) LRP6 by physical interaction [Zorn 2001, PMID 11516963]
Downstream: DKK1 inhibits (-) LRP5 by physical interaction [Zorn 2001, PMID 11516963]
Interacts with: KREMEN1 (IP) [PMID 12050670]; KREMEN2 (IP) [PMID 12050670]; SMAD9 (IP) [PMID 15231748, 16189514]; MDFI (IP) [PMID 16189514, 16713569]; CORO1A (Y2H) [PMID 17145710, 17353931]; GRB2 [PMID 17474147]